Relations of Homo sapiens TRDC in Comparative Toxicogenomics Database, through Pathway Commons

TRDC is affected by S-(1,2-dichlorovinyl)-L-cysteine [PMID 35811015]; lipopolysaccharide [PMID 35811015].